Methane metabolism in Acetobacter fabarum
Subsystem of Ankrah2021 - Genome scale metabolic model of Drosophila gut microbe Acetobacter fabarum (BioModels MODEL2002040002), a genome-scale metabolic model of Acetobacter fabarum. It holds 1 reaction and 2 genes.

- H2O + Methylamine + O2 → Formaldehyde + Hydrogen peroxide + Ammonium in the cytoplasm. Methylamine:oxygen oxidoreductase (deaminating) (copper-containing) (EC 1.4.9.1), encoded by HK20_04710 and HK20_04725.

Genes: HK20_04710, HK20_04725